# Dkk2
Organism: Mus musculus
Protein name: Dickkopf-related protein 2

Receptors in cell-cell communication lists:
Lrp6 (Low-density lipoprotein receptor-related protein 6): listed by Baccin 2020, Cain 2020, CellTalkDB, ConnectomeDB2025, LIANA mouse consensus, NicheNet v1, Skelly 2018; secreted ligand; curators' verdict: correct; PMID 19716419, 20439124, 11357136, 11742004, 12527209
Kremen2 (Kremen protein 2): listed by Baccin 2020, Cain 2020, ConnectomeDB2025, LIANA mouse consensus, OmniPath ligrecextra, Skelly 2018; secreted ligand; curators' verdict: not expressed; PMID 12527209
Kremen1 (Kremen protein 1): listed by ConnectomeDB2025, LIANA mouse consensus; inferred from the human pair; PMID 23484855
A0A0N4SUL9: listed by OmniPath ligrecextra; PMID 11742004, 11357136, 29925589, 21944579, 12527209, 33961781
Lrp5 (Low-density lipoprotein receptor-related protein 5): listed by LIANA mouse consensus
Q8BQD1: listed by OmniPath ligrecextra; inhibition
Wnt1 (Proto-oncogene Wnt-1): listed by OmniPath ligrecextra; inhibition
Wnt10a (Protein Wnt-10a): listed by OmniPath ligrecextra; inhibition
Wnt10b (Protein Wnt-10b): listed by OmniPath ligrecextra; inhibition
Wnt16 (Protein Wnt-16): listed by OmniPath ligrecextra; inhibition
Wnt2 (Protein Wnt-2): listed by OmniPath ligrecextra; inhibition
Wnt2b (Protein Wnt-2b): listed by OmniPath ligrecextra; inhibition
Wnt3 (Proto-oncogene Wnt-3): listed by OmniPath ligrecextra; inhibition
Wnt3a (Protein Wnt-3a): listed by OmniPath ligrecextra; inhibition
Wnt4 (Protein Wnt-4): listed by OmniPath ligrecextra; inhibition
Wnt6 (Protein Wnt-6): listed by OmniPath ligrecextra; inhibition
Wnt7a (Protein Wnt-7a): listed by OmniPath ligrecextra; inhibition
Wnt7b (Protein Wnt-7b): listed by OmniPath ligrecextra; inhibition
Wnt8a (Protein Wnt-8a): listed by OmniPath ligrecextra; inhibition
Wnt9a (Protein Wnt-9a): listed by OmniPath ligrecextra; inhibition
Wnt9b (Protein Wnt-9b): listed by OmniPath ligrecextra; inhibition